Organism: Homo sapiens

Regulation collected from pathway and interaction resources:
1. AR (Androgen receptor) regulates transcription of [this gene product] [HTRIdb; PMID 20610535]

Intercellular roles and location: receptor, transmembrane, transporter

Target: SLC35G6
Identifier: P0C7Q6
Protein name: Solute carrier family 35 member G6